Pathway: lipopolysaccharide metabolism
Organism: Escherichia coli (strain SE11)

Class: Bacterial outer membrane biogenesis

Member: Lipopolysaccharide core heptose(II)-phosphate phosphatase, gene ais (ECSE_2511), UniProt B6I7J5, EC 3.1.3.-
  Location: Periplasm
  Function: Catalyzes the dephosphorylation of heptose(II) of the outer membrane lipopolysaccharide core.
  Evidence for the pathway: by sequence model
